EC 1.5.1.3: dihydrofolate reductase (BRENDA) (part 8 of 34)
Reaction: 5,6,7,8-tetrahydrofolate + NADP+ = 7,8-dihydrofolate + NADPH + H+

Inhibitors (-) (continued):
- 2,4-diamino-5-((S)-3-(3,4,5-trimethoxyphenyl)but-1-ynyl)-6-methylpyrimidine (pH 7.0); Cryptosporidium hominis, Toxoplasma gondii [Pelphrey 2007]
- 2,4-diamino-5-(3-(2,5-dimethoxyphenyl)prop-1-ynyl)-6-ethylpyrimidine (i.e. UCP120B, potent enzyme inhibitor of DHFR and bacterial growth, three-dimensional solution structure of the ternary complex with enzyme and NADPH cofactor determined by NMR from 20 mM TES, 50 mM KCl, 10 mM DTT, and 0.5 mM EDTA solution containing 2 mM of each ligand, comparison to the crystal structure of the ternary complex, overview. Analysis of structure and dynamics of the binary inhibitor-enzyme complex); Bacillus anthracis [Beierlein 2009]
- 2,4-diamino-5-(3-(3,4,5-trimethoxyphenyl)but-1-ynyl)-6-methylpyrimidine (pH 7.0); Cryptosporidium hominis, Toxoplasma gondii [Pelphrey 2007]
- 2,4-diamino-5-(3-(3,4,5-trimethoxyphenyl)but-1-ynyl)pyrimidine (pH 7.0); Cryptosporidium hominis, Toxoplasma gondii [Pelphrey 2007]
- 2,4-diamino-5-(3-(3,4,5-trimethoxyphenyl)prop-1-ynyl)-6-methylpyrimidine (pH 7.0); Cryptosporidium hominis, Toxoplasma gondii [Pelphrey 2007]
- 2,4-diamino-5-(3-methoxy-3-(3,4,5-trimethoxyphenyl)prop-1-ynyl)-6-methylpyrimidine (pH 7.0); Cryptosporidium hominis, Toxoplasma gondii [Pelphrey 2007]
- 2,4-diamino-5-(3-phenylprop-1-ynyl)-6-ethylpyrimidine; Bacillus anthracis, Homo sapiens [Beierlein 2008]
- 2,4-diamino-5-[(R)-3-(3-methoxy-5-phenylphenyl)but-1-ynyl]-6-methylpyrimidine; Cryptosporidium hominis [Bolstad 2008]
- 2,4-diamino-5-[(S)-3-(3-methoxy-5-phenylphenyl)but-1-ynyl]-6-methylpyrimidine; Cryptosporidium hominis [Bolstad 2008]
- 2,4-diamino-5-[3-(2,3-dimethoxyphenyl)prop-1-ynyl]-6-ethylpyrimidine; Bacillus anthracis, Homo sapiens [Beierlein 2008]
- 2,4-diamino-5-[3-(2,5-dimethoxyphenyl)prop-1-ynyl]-6-ethylpyrimidine; Bacillus anthracis, Homo sapiens [Beierlein 2008]
- 2,4-diamino-5-[3-(2,5-dimethoxyphenyl)prop-1-ynyl]-6-methylpyrimidine; Bacillus anthracis, Homo sapiens [Beierlein 2008]
- 2,4-diamino-5-[3-(2,5-dimethoxyphenyl)prop-1-ynyl]-6-npropylpyrimidine; Bacillus anthracis, Homo sapiens [Beierlein 2008]
- 2,4-diamino-5-[3-(2,5-dimethoxyphenyl)prop-1-ynyl]pyrimidine; Bacillus anthracis, Homo sapiens [Beierlein 2008]
- 2,4-diamino-5-[3-(2-methoxy-5-phenylphenyl)prop-1-ynyl]-6-ethylpyrimidine; Bacillus anthracis [Beierlein 2010]
- 2,4-diamino-5-[3-(2-phenyl-5-methoxyphenyl)prop-1-ynyl]-6-ethylpyrimidine; Bacillus anthracis [Beierlein 2010]
- 2,4-diamino-5-[3-(3,4,5-trimethoxyphenyl)-3-methylbut-1-ynyl]-6-methylpyrimidine; [Candida] glabrata, Homo sapiens [Liu 2009]
- 2,4-diamino-5-[3-(3,4,5-trimethoxyphenyl)pent-1-ynyl]-6-methylpyrimidine; [Candida] glabrata, Homo sapiens [Liu 2009]
- 2,4-diamino-5-[3-(3,4,5-trimethoxyphenyl)prop-1-ynyl]-6-ethylpyrimidine; Bacillus anthracis, Homo sapiens [Beierlein 2008]
- 2,4-diamino-5-[3-(3-methoxy-4-(2,6-diisopropylphenyl)phenyl)-but-1-ynyl]-6-methylpyrimidine; Cryptosporidium hominis [Bolstad 2008]
- 2,4-diamino-5-[3-(3-methoxy-4-(2,6-dimethylphenyl)phenyl)but-1-ynyl]-6-methylpyrimidine; Cryptosporidium hominis [Bolstad 2008]
- 2,4-diamino-5-[3-(3-methoxy-4-(2-methylphenyl)phenyl)but-1-ynyl]-6-methylpyrimidine; Cryptosporidium hominis [Bolstad 2008]
- 2,4-diamino-5-[3-(3-methoxy-4-phenylphenyl)but-1-ynyl]-6-methylpyrimidine; Cryptosporidium hominis [Bolstad 2008]
- 2,4-diamino-5-[3-(3-methoxy-5-(2,6-diisopropylphenyl)phenyl)-but-1-ynyl]-6-methylpyrimidine; Cryptosporidium hominis [Bolstad 2008]
- 2,4-diamino-5-[3-(3-methoxy-5-(2,6-dimethylphenyl)phenyl)but-1-ynyl]-6-methylpyrimidine; [Candida] glabrata, Homo sapiens, Cryptosporidium hominis [Liu 2009, Bolstad 2008]
- 2,4-diamino-5-[3-(3-methoxy-5-(2-methylphenyl)phenyl)but-1-ynyl]-6-methylpyrimidine; [Candida] glabrata, Homo sapiens, Cryptosporidium hominis [Liu 2009, Bolstad 2008]
- 2,4-diamino-5-[3-(3-methoxy-5-(3,5-dimethylphenyl)phenyl)but-1-ynyl]-6-methylpyrimidine; [Candida] glabrata, Homo sapiens [Liu 2009]
- 2,4-diamino-5-[3-(3-methoxy-5-(4-methoxyphenyl)phenyl)but-1-ynyl]-6-methylpyrimidine; [Candida] glabrata, Homo sapiens [Liu 2009]
- 2,4-diamino-5-[3-(3-methoxy-5-(4-tertbutylphenyl)phenyl)but-1-ynyl]-6-methylpyrimidine; [Candida] glabrata, Homo sapiens [Liu 2009]
- 2,4-diamino-5-[3-(3-methoxy-5-(6-methylphenyl)phenyl)but-1-ynyl]-6-methylpyrimidine; [Candida] glabrata, Homo sapiens [Liu 2009]
- 2,4-diamino-5-[3-(3-methoxy-5-phenylphenyl)but-1-ynyl]-6-methylpyrimidine; Cryptosporidium hominis [Bolstad 2008]
- 2,4-Diamino-5-adamantylpyrimidine (weak inhibition); Gallus gallus, vertebrata [Freisheim 1984]
- 2,4-Diamino-5-benzylpyrimidines; Gallus gallus [Freisheim 1984]
- 2,4-diamino-5-isopropyl-6-(phenylsulfanyl)-7H-pyrrolo[2,3-d]pyrimidine; Toxoplasma gondii [Gangjee 2008a]
- 2,4-diamino-5-isopropyl-6-arylthio-7H-pyrrolo[2,3-d]pyrimidine; Pneumocystis carinii, Rattus norvegicus [Gangjee 2008a]
- 2,4-diamino-5-isopropyl-6-arylthio-7H-pyrrolo[2,3-d]pyrimidine (evaluation of cytotoxicity against 17 different tumor cell lines); Homo sapiens [Gangjee 2008a]
- 2,4-diamino-5-methyl-6-(1-naphthylthio)furo[2,3-d]pyrimidine; Pneumocystis carinii, Rattus norvegicus, Toxoplasma gondii [Gangjee 2010]
- 2,4-diamino-5-methyl-6-(2',3',5',6'-tetrafluoro-4'-trifluoromethylphenylsulfanyl)-furo[2,3-d]pyrimidine; Mycobacterium avium, Pneumocystis carinii, Rattus norvegicus, Toxoplasma gondii [Gangjee 2010]
- 2,4-diamino-5-methyl-6-(2',5'-dimethoxyphenylsulfanyl)-furo[2,3-d]pyrimidine; Mycobacterium avium, Pneumocystis carinii, Rattus norvegicus, Toxoplasma gondii [Gangjee 2010]
- 2,4-diamino-5-methyl-6-(2',6'-dichlorophenylsulfanyl)-furo[2,3-d]pyrimidine; Mycobacterium avium, Pneumocystis carinii, Rattus norvegicus, Toxoplasma gondii [Gangjee 2010]
- 2,4-diamino-5-methyl-6-(2',6'-dimethylphenylsulfanyl)-furo[2,3-d]pyrimidine; Mycobacterium avium, Pneumocystis carinii, Rattus norvegicus, Toxoplasma gondii [Gangjee 2010]
- 2,4-diamino-5-methyl-6-(2'-isopropyl-6'-methylphenylsulfanyl)-furo[2,3-d]pyrimidine; Mycobacterium avium, Pneumocystis carinii, Rattus norvegicus, Toxoplasma gondii [Gangjee 2010]
- 2,4-diamino-5-methyl-6-(2'-methoxyphenylsulfanyl)-furo[2,3-d]pyrimidine; Mycobacterium avium, Pneumocystis carinii, Rattus norvegicus, Toxoplasma gondii [Gangjee 2010]
- 2,4-diamino-5-methyl-6-(2-naphthylthio)furo[2,3-d]pyrimidine; Pneumocystis carinii, Rattus norvegicus, Toxoplasma gondii [Gangjee 2010]
- 2,4-diamino-5-methyl-6-(3',4'-dimethoxyphenylsulfanyl)-furo[2,3-d]pyrimidine; Mycobacterium avium, Pneumocystis carinii, Rattus norvegicus, Toxoplasma gondii [Gangjee 2010]
- 2,4-diamino-5-methyl-6-(3'-methoxyphenylsulfanyl)-furo[2,3-d]pyrimidine; Mycobacterium avium, Pneumocystis carinii, Rattus norvegicus, Toxoplasma gondii [Gangjee 2010]
- 2,4-diamino-5-methyl-6-(4'-methoxyphenylsulfanyl)-furo[2,3-d]pyrimidine; Mycobacterium avium, Pneumocystis carinii, Rattus norvegicus, Toxoplasma gondii [Gangjee 2010]
- 2,4-diamino-5-methyl-butylpyrido[2,3-d]pyrimidine; Bacteria [Kraut 1987]
- 2,4-Diamino-5-phenyl-s-triazines; Gallus gallus [Freisheim 1984]
- 2,4-diamino-5-propyl-6-(1'-naphthylsulfanyl)-7H-pyrrolo[2,3-d]pyrimidine; Toxoplasma gondii [Gangjee 2008a]
- 2,4-diamino-5-propyl-6-arylthio-7H-pyrrolo[2,3-d]pyrimidine; Pneumocystis carinii, Rattus norvegicus [Gangjee 2008a]
- 2,4-diamino-5-propyl-6-arylthio-7H-pyrrolo[2,3-d]pyrimidine (evaluation of cytotoxicity against 17 different tumor cell lines. GI values are below 100 nM); Homo sapiens [Gangjee 2008a]
- 2,4-diamino-6-(2-hydroxydibenz[b,f]azepin-5-yl)methylpteridine (crystallization data); Mus musculus [Cody 2008a]
- 2,4-diamino-6-[(2',5'-dichloroanilino)methyl]pyrido[2,3-d]pyrimidine (OAAG324, a potent inhibitor of dihydrofolate reductase); Pneumocystis carinii, Pneumocystis jirovecii [Cody 2013]
- 2,4-diamino-6-[(2',5'-dichloroanilino)methyl]pyrido[2,3-d]pyrimidine (OAAG324, a potent inhibitor of dihydrofolate reductase, analysis of the enzyme-inhibitor structure of wild-type enzyme and mutants); Homo sapiens [Cody 2013]
- 2,4-diamino-6-[(3',4',5'-trichloroanilino)methyl]pyrido[2,3-d]pyrimidine; Homo sapiens, Pneumocystis carinii, Pneumocystis jirovecii [Cody 2013]
- 2,4-diamino-6-[N-(2,3,5-trichlorobenzyl)-N-ethylamino]quinazoline; Pneumocystis carinii, Toxoplasma gondii [Gangjee 2008d]
- 2,4-diamino-6-[N-(2,5-dimethoxybenzyl)-N-cyclopropyl methylamino]quinazoline; Pneumocystis carinii, Toxoplasma gondii [Gangjee 2008d]
- 2,4-diamino-6-[N-(2,5-dimethoxybenzyl)-N-ethylamino]quinazoline; Pneumocystis carinii, Toxoplasma gondii [Gangjee 2008d]
- 2,4-diamino-6-[N-(2,5-dimethoxybenzyl)-N-propylamino]quinazoline; Pneumocystis carinii, Toxoplasma gondii [Gangjee 2008d]
- 2,4-diamino-6-[N-(alpha-naphthyl)-N-ethylamino]quinazoline; Pneumocystis carinii, Toxoplasma gondii [Gangjee 2008d]
- 2,4-diamino-6-[N-(benzyl)-N-ethylamino]quinazoline; Pneumocystis carinii, Toxoplasma gondii [Gangjee 2008d]
- 2,4-diamino-6-[N-(beta-naphthyl)-N-cyclopropyl methylamino]-quinazoline; Pneumocystis carinii, Toxoplasma gondii [Gangjee 2008d]
- 2,4-diamino-6-[N-(beta-naphthyl)-N-ethylamino]quinazoline; Pneumocystis carinii, Toxoplasma gondii [Gangjee 2008d]
- 2,4-diamino-6-[N-(beta-naphthyl)-N-propylamino]quinazoline; Pneumocystis carinii, Toxoplasma gondii [Gangjee 2008d]
- 2,4-diaminopyrimidine; Escherichia coli [Poe 1979]
- 2,4-diaminopyrimidine (poor inhibition); Brugia malayi [Perez-Abraham 2016]
- 2,4-diaminoquinazoline (derivatives); Glycine max [Ratnam 1987]
- 2,4-diaminoquinazoline (low inhibition); Brugia malayi [Perez-Abraham 2016]
- 2,4-Dimamino-6-butylpyrido[2,3-d]pyrimidine; Bacteria [Kraut 1987]
- 2,4-Pentanedione; Lacticaseibacillus casei [Freisheim 1984]
- 2-(2-((5,7-diaminopyrimido[4,5-d]pyrimidin-2-yl)(1-(naphthalen-1-yl)ethyl)amino)ethoxy)ethanol; Escherichia coli, Homo sapiens [Banjanac 2009]
- 2-(2-((5,7-diaminopyrimido[4,5-d]pyrimidin-2-yl)[1-(naphthalen-1-yl)ethyl]amino)ethoxy)ethanol; Escherichia coli [Banjanac 2009]
- 2-(3-(2-(hydroxyimino)-2-(pyridine-4-yl)-6,7-dimethylquinoxalin-2-yl)-1-(pyridine-4-yl)ethanone) oxime (i.e. 373265, a dual-site inhibitor, that targets both the substrate and cofactor binding site, docking modelling, overview); Bacillus anthracis [Bennett 2009]
- 2-[(2-ethoxyethyl)sulfanyl]-6-oxo-4-phenyl-1,6-dihydropyrimidine-5-carbonitrilemonohydrate docking score is -7.34 kcal/mol, interacts with Arg70, and Gln35, water-mediated interactions with Asn4; Homo sapiens [Al-Wahaibi 2021]
- 2-[(3-[3-[(2,4-diaminopyrimidin-5-yl)methyl]-4-methoxyphenyl]prop-2-yn-1-yl)oxy]benzoic acid (ratio of IC50 values human/Trypanosoma enzyme 47); Homo sapiens, Trypanosoma cruzi [Schormann 2008]
- 2-[(5,7-diaminopyrimido[4,5-d]pyrimidin-2-yl)(1-[tricyclo[4.4.0.02,5]deca-1(10),2(5),6,8-tetraen-8-yl]ethyl)amino]ethanol; Escherichia coli, Homo sapiens [Banjanac 2009]
- 2-[(5,7-diaminopyrimido[4,5-d]pyrimidin-2-yl)(methyl)amino]-2-[tricyclo[4.4.0.02,5]deca-1(10),2(5),6,8-tetraen-7-yl]ethanol; Escherichia coli, Homo sapiens [Banjanac 2009]
- 2-[(E)-([2-amino-4-methoxy-6-(phenylamino)pyrimidin-5-yl]imino)methyl]phenol (synthesis, overview); Homo sapiens [Garro Martinez 2017]
- 2-[[(4-[[(2-amino-4-oxo-3,4-dihydropyrido[3,2-d]pyrimidin-6-yl)methyl]amino]phenyl)carbonyl]amino]hexanedioic acid; Plasmodium falciparum [Adane 2008]
- 2-[[(4-nitrophenyl)methyl]sulfanyl]-6-oxo-4-propyl-1,6-dihydropyrimidine-5-carbonitrile docking score is -8.53 kcal/mol, interacts with Gln35, Asn64, and Ser59 via water, and with Val115, Phe34, Phe31; Homo sapiens [Al-Wahaibi 2021]
- 2-[[1-(3-chlorobenzyl)-2-oxo-1,2-dihydropyridin-3-yl]carbonyl]-N-prop-2-en-1-ylhydrazinecarbothioamide; Plasmodium falciparum [Adane 2008]
- 2-amino-4-oxo-4,7-dihydro-pyrrolo[2,3-d]pyrimidine-methyl-phenyl-L-glutamic acid (potent enzyme inhibitor with anti-cryptosporidial activity in cell culture, chemical synthesis, overview. The inhibitor forms several hydrogen bonds and van der Waals interactions with the DHFR active site residues, binding close to the nicotinamide ring of NADPH. The carbonyl oxygens of the catalytic D32 hydrogen bond with N3 of the inhibitor forming a fork that holds the inhibitor in optimal position bound to the enzyme); Cryptosporidium hominis [Kumar 2014]
- 2-amino-4-oxo-6-methyl-5-phenylsulfanylthieno[2,3-d]pyrimidine; Escherichia coli, Homo sapiens, Toxoplasma gondii [Gangjee 2008c]
- 2-amino-5-(4-bromobenzyl)-6-methyl-3,5-dihydro-4H-pyrrolo[3,2-d]pyrimidin-4-one; Toxoplasma gondii [Gangjee 2008b]
- 2-amino-5-(4-chlorobenzyl)-6-methyl-3,5-dihydro-4H-pyrrolo[3,2-d]pyrimidin-4-one; Toxoplasma gondii [Gangjee 2008b]
- 2-amino-5-(4-methoxybenzyl)-6-methyl-3,5-dihydro-4H-pyrrolo[3,2-d]pyrimidin-4-one; Toxoplasma gondii [Gangjee 2008b]
- 2-amino-5-[(2,5-dimethoxyphenyl)sulfanyl]-6-ethylthieno[2,3-d ]pyrimidin-4(3H)-one; Escherichia coli, Homo sapiens, Toxoplasma gondii [Gangjee 2009b]
- 2-amino-5-[(2,5-dimethoxyphenyl)sulfanyl]-6-methylthieno[2,3-d]pyrimidin-4(3H)-one; Escherichia coli, Homo sapiens, Toxoplasma gondii [Gangjee 2008c]
- 2-amino-5-[(2-chlorophenyl)sulfanyl]-6-ethylthieno[2,3-d ]pyrimidin-4(3H)-one; Escherichia coli, Homo sapiens, Toxoplasma gondii [Gangjee 2009b]
- 2-amino-5-[(3,4-dichlorophenyl)sulfanyl]-6-methylthieno[2,3-d]pyrimidin-4(3H)-one; Escherichia coli, Homo sapiens, Toxoplasma gondii [Gangjee 2008c]
- 2-amino-5-[(3,4-dichlorophenyl)thio]-6-ethylthieno[2,3-d ]pyrimidin-4(3H)-one; Escherichia coli, Homo sapiens, Toxoplasma gondii [Gangjee 2009b]
- 2-amino-5-[(3,5-dichlorophenyl)sulfanyl]-6-ethylthieno[2,3-d ]-pyrimidin-4(3H)-one; Escherichia coli, Homo sapiens, Toxoplasma gondii [Gangjee 2009b]
- 2-amino-5-[(3,5-dichlorophenyl)sulfanyl]-6-methylthieno[2,3-d]pyrimidin-4(3H)-one; Escherichia coli, Homo sapiens, Toxoplasma gondii [Gangjee 2008c]
- 2-amino-5-[(3,5-dimethoxyphenyl)sulfanyl]-6-ethylthieno[2,3-d ]pyrimidin-4(3H)-one; Escherichia coli, Homo sapiens, Toxoplasma gondii [Gangjee 2009b]
- 2-amino-5-[(3-chlorophenyl)sulfanyl]-6-ethylthieno[2,3-d ]pyrimidin-4(3H)-one; Escherichia coli, Homo sapiens, Toxoplasma gondii [Gangjee 2009b]
- 2-amino-5-[(4-bromophenyl)sulfanyl]-6-ethylthieno[2,3-d ]pyrimidin-4(3H)-one; Escherichia coli, Homo sapiens, Toxoplasma gondii [Gangjee 2009b]
- 2-amino-5-[(4-chlorophenyl)sulfanyl]-6-ethylthieno[2,3-d]pyrimidin-4(3H)-one; Escherichia coli, Homo sapiens, Toxoplasma gondii [Gangjee 2009b]
- 2-amino-5-[(4-chlorophenyl)sulfanyl]-6-methylthieno[2,3-d]pyrimidin-4(3H)-one; Escherichia coli, Homo sapiens, Toxoplasma gondii [Gangjee 2008c]
- 2-amino-5-[(4-fluorophenyl)sulfanyl]-6-methylthieno[2,3-d]pyrimidin-4(3H)-one; Escherichia coli, Homo sapiens, Toxoplasma gondii [Gangjee 2008c]
- 2-amino-6-(4-bromophenyl)-7-phenyl-7H-pyrrolo[2,3-d]pyrimidin-4-ol; Homo sapiens [Garro Martinez 2017]
- 2-amino-6-ethyl-5-(2-naphthylthio)thieno[2,3-d ]pyrimidin-4(3H)-one; Escherichia coli, Homo sapiens, Toxoplasma gondii [Gangjee 2009b]
- 2-amino-6-ethyl-5-(phenylsulfanyl)thieno[2,3-d]pyrimidin-4(3H)-one; Escherichia coli, Homo sapiens, Toxoplasma gondii [Gangjee 2009b]
- 2-amino-6-ethyl-5-(pyridin-4-ylsulfanyl)thieno[2,3-d ]pyrimidin-4(3H)-one; Escherichia coli, Homo sapiens, Toxoplasma gondii [Gangjee 2009b]
- 2-amino-6-ethyl-5-[(4-fluorophenyl)sulfanyl]thieno[2,3-d ]pyrimidin-4(3H)-one; Escherichia coli, Homo sapiens, Toxoplasma gondii [Gangjee 2009b]
- 2-amino-6-ethyl-5-[(4-nitrophenyl)sulfanyl]thieno[2,3-d]pyrimidin-4(3H)-one; Escherichia coli, Homo sapiens, Toxoplasma gondii [Gangjee 2009b]
- 2-amino-6-methyl-5-(2-naphthylsulfanyl)thieno[2,3-d]pyrimidin-4(3H)-one; Escherichia coli, Homo sapiens, Toxoplasma gondii [Gangjee 2008c]
- 2-amino-6-methyl-5-(4-nitrobenzyl)-3,5-dihydro-4H-pyrrolo[3,2-d]pyrimidin-4-one; Toxoplasma gondii [Gangjee 2008b]
- 2-amino-6-methyl-5-(pyridin-4-ylsulfanyl)thieno[2,3-d]pyrimidin-4(3H)-one; Escherichia coli, Homo sapiens, Toxoplasma gondii [Gangjee 2008c]
- 2-amino-6-methyl-5-[(4-nitrophenyl)sulfanyl]thieno[2,3-d]pyrimidin-4(3H)-one; Escherichia coli, Homo sapiens, Toxoplasma gondii [Gangjee 2008c]
- 2-amino-6-methyl-5-[4-(trifluoromethoxy)benzyl]-3,5-dihydro-4H-pyrrolo[3,2-d]pyrimidin-4-one; Toxoplasma gondii [Gangjee 2008b]
- 2-amino-8-(1,3-benzodioxol-5-yl)-9-phenyl-1,9-dihydro-6H-purin-6-one (synthesis, overview); Homo sapiens [Garro Martinez 2017]
- 2-amino-8-(2-hydroxyphenyl)-9-phenyl-9H-purin-6-ol; Homo sapiens [Garro Martinez 2017]
- 2-amino-8-(4-methylphenyl)-9-phenyl-9H-purin-6-ol; Homo sapiens [Garro Martinez 2017]
- 2-amino-9-phenyl-8-(3,4,5-trimethoxyphenyl)-9H-purin-6-ol; Homo sapiens [Garro Martinez 2017]
- 2-amino-9-phenyl-8-[4-(propan-2-yl)phenyl]-9H-purin-6-ol; Homo sapiens [Garro Martinez 2017]
- 2-hydroxy-5-nitrobenzyl N-[amino(imino)methyl]imidothiocarbamate (50% inhibition at 0.0151 mM); Escherichia coli [Summerfield 2006]
- 2-methoxybenzyl N-[amino(imino)methyl]imidothiocarbamate (50% inhibition at 0.0033 mM); Escherichia coli [Summerfield 2006]
- 3,4-dichlorobenzyl N-[amino(imino)methyl]imidothiocarbamate (50% inhibition at 0.0037 mM); Escherichia coli [Summerfield 2006]
- 3,5-bis(trifluoromethyl)benzyl N-[amino(imino)methyl]imidothiocarbamate (50% inhibition at 0.0056 mM); Escherichia coli [Summerfield 2006]
- 3-((3-[(2,4-diaminopyrimidin-5-yl)methyl]-4-methoxyphenoxy)methyl)benzoic acid (ratio of IC50 values human/Trypanosoma enzyme is 86); Homo sapiens, Trypanosoma cruzi [Schormann 2008]
- 3-((5,7-diaminopyrimido[4,5-d]pyrimidin-2-yl)(1-(naphthalen-1-yl)ethyl)amino)propanoic acid; Escherichia coli [Banjanac 2009]
- 3-((5,7-diaminopyrimido[4,5-d]pyrimidin-2-yl)[1-(naphthalen-1-yl)ethyl]amino)propanoic acid; Escherichia coli [Banjanac 2009]
- 3-(2,4-diamino-6-methylpyrimidin-5-yl)-1-(3,4,5-trimethoxyphenyl)prop-2-yn-1-ol; [Candida] glabrata, Homo sapiens, Staphylococcus aureus, Bacillus anthracis [Liu 2009, Frey 2009, Beierlein 2010]
- 3-(2,4-diaminophenyl)-1-(3-(4-methylbenzyloxy)phenyl)prop-2-en-1-one; Mycobacterium avium, Pneumocystis carinii, Rattus norvegicus, Toxoplasma gondii [Bag 2010]
- 3-(2,4-diaminopyrimidin-5-yl)-1-(4-methoxyphenyl)-prop-2-en-1-one; Mycobacterium avium, Pneumocystis carinii, Rattus norvegicus, Toxoplasma gondii [Bag 2010]
- 3-(2-(3-[(2,4-diamino-6-ethylpyrimidin-5-yl)oxy]propoxy)phenyl)propanoic acid (i.e. P218, a registered candidate drug in human clinical trial); Plasmodium knowlesi [Ittarat 2018]
- 3-(4,6-diamino-2,2-dimethyl-1,3,5-triazin-1(2H)-yl)benzonitrile; Escherichia coli [Srinivasan 2015a]
- 3-([(2,4-diamino-5-methylpyrido[2,3-d]pyrimidin-6-yl)methyl]amino)-4-(2,5-dimethoxyethoxy)phenol (ratio of IC50 of human to Mycobacterium tuberculosis enzyme 7.6); Mycobacterium tuberculosis [da Cunha 2008]
- 3-(trifluoromethyl)benzyl N-[amino(imino)methyl]imidothiocarbamate (50% inhibition at 0.0043 mM); Escherichia coli [Summerfield 2006]
- 3-[(3-(3-[(2,4-diaminopyrimidin-5-yl)methyl]-4-methoxyphenyl)prop-2-yn-1-yl)oxy]benzoic acid (ratio of IC50 values human/Trypanosoma enzyme is 77); Homo sapiens [Schormann 2008]
- 3-[(3-[3-[(2,4-diaminopyrimidin-5-yl)methyl]-4-methoxyphenyl]prop-2-yn-1-yl)oxy]benzoic acid (ratio of IC50 values human/Trypanosoma enzyme is 77); Trypanosoma cruzi [Schormann 2008]
- 3-[[(4-chlorophenyl)sulfonyl]methyl]-N'-hydroxybenzenecarboximidamide; Plasmodium falciparum [Adane 2008]
- 3-benzyl-6-[(3,4-dimethoxybenzyl)(methyl)amino]-2-(methylsulfanyl)quinazolin-4(3H)-one (50% inhibition at 0.001 mM); Bos taurus [Al-Rashood 2006]
- 3-benzyl-6-[(4-methoxybenzyl)(methyl)amino]-2-(methylsulfanyl)quinazolin-4(3H)-one (50% inhibition at 0.0005 mM); Bos taurus [Al-Rashood 2006]
- 3-heptyl-4-hydroxy-1H-naphthalen-2-one (IC50: 0.48 mM, 0.03 mM 7,8-dihydrofolate); Escherichia coli [Zolli-Juran 2003]
- 3-methoxybenzyl N-[amino(imino)methyl]imidothiocarbamate (50% inhibition at 0.0038 mM); Escherichia coli [Summerfield 2006]
- 3-O-(3,4,5-trimethoxybenzoyl)-(-)-epicatechin (i.e. TMECG, synthesis of a trimethoxy derivative of epicatechin-3-gallate, which shows high antiproliferative and proapoptotic activity against melanoma. It is a prodrug that is selectively activated by the specific melanocyte enzyme tyrosinase. Upon activation, the compound generates a stable quinone methide product that strongly inhibits dihydrofolate reductase in an irreversible manner. The treatment of melanoma cells affects cellular folate transport and the gene expression of DHFR); Homo sapiens [Sanchez-del-Campo 2009]
- 4,5-dideoxy-5-(2,6-diamino-5-phenylpyrimidin-4-yl)-D-erythro-pentitol (selective inhibition, little effect on human or yeast enzyme); Mycobacterium tuberculosis [El-Hamamsy 2007]
- 4,6-di(5,8-dihydro-1,7-naphthyridin-7(6H)-yl)-N-(4-nitrophenyl)-1,3,5-triazin-2-amine (minimal inhibitory concentration: 0.020 mM); Plasmodium falciparum [Ojha 2011]
- 4,6-di(morpholin-4-yl)-N-(4-nitrophenyl)-1,3,5-triazin-2-amine (minimal inhibitory concentration: 0.0258 mM); Plasmodium falciparum [Ojha 2011]
- 4,6-Diamino-1,2-dihydro-2,2-dimethyl-1-(phenylalkylphenyl)-s-triazines (bearing a terminal sulfonyl fluoride); Gallus gallus [Freisheim 1984]
- 4-(((2,4-diaminopteridin-6-yl)methyl)(methyl)amino)-N-(4-sulfamoylphenethyl)-benzamide; Lacticaseibacillus casei [Marques 2010]
- 4-((2,4-diaminopteridin-6-yl)methylamino)-N-(4-sulfamoylphenethyl)benzamide; Lacticaseibacillus casei [Marques 2010]
- 4-((2,4-diaminopteridin-6-yl)methylamino)benzenesulfonamide; Lacticaseibacillus casei [Marques 2010]
- 4-((2,4-diaminopteridin-6-yl)methylamino)benzenesulfonic acid; Lacticaseibacillus casei [Marques 2010]
- 4-((5,7-diaminopyrimido[4,5-d]pyrimidin-2-yl)(1-(naphthalen-1-yl)ethyl)amino)butanoic acid; Escherichia coli, Homo sapiens [Banjanac 2009]
- 4-((5,7-diaminopyrimido[4,5-d]pyrimidin-2-yl)[1-(naphthalen-1-yl)ethyl]amino)butanoic acid; Escherichia coli [Banjanac 2009]
- 4-((5-[(2,4-diaminopyrimidin-5-yl)methyl]-2,3-dimethoxyphenyl)ethynyl)benzoic acid (ratio of IC50 values human/Trypanosoma enzyme is 129); Homo sapiens, Trypanosoma cruzi [Schormann 2008]
- 4-(2-(4-((2,4-diaminopteridin-6-yl)methylamino)benzamido)ethyl) benzenesulfonic acid; Lacticaseibacillus casei [Marques 2010]
- 4-(2-methylpropyl)-2-[[(4-nitrophenyl)methyl]sulfanyl]-6-oxo-1,6-dihydropyrimidine-5-carbonitrile docking score is -8.34 kcal/mol, interacts with Gln35, Asn64, and Val8 via water; Homo sapiens [Al-Wahaibi 2021]
- 4-(4,6-diamino-2,2-dimethyl-1,3,5-triazin-1(2H)-yl)phenol (competitive inhibition); Trypanosoma brucei brucei [Tassone 2021]
- 4-(5-[(2,4-diamino-6-quinazolinyl)methyl]amino-2-methoxyphenoxy) butanoic acid; Homo sapiens, Trypanosoma cruzi [Schormann 2010]
- 4-([(2,4-diaminopteridin-6-yl)methyl](methyl)amino)benzoic acid; Escherichia coli, Homo sapiens [Banjanac 2009]
- 4-([5-[(2,4-diaminopteridin-6-yl)methyl]-5H-dibenzo[b,f]azepin-2-yl]oxy)butane-1,1-diol (O-(3-carboxypropyl) inhibitor, crystallization data); Mus musculus [Cody 2008a]
- 4-(benzyloxy)benzaldehyde thiosemicarbazone; Plasmodium falciparum [Adane 2008]
- 4-(N-[(2,4-Diamino-6-pteridyl)methyl]-N-methylamino)benzoate; Homo sapiens [Jarabak 1971]
- 4-(trifluoromethyl)benzyl N-[amino(imino)methyl]imidothiocarbamate (50% inhibition at 0.013 mM); Escherichia coli [Summerfield 2006]
- 4-[(3,5-dichloropyridin-4-yl)oxy]-N'-hydroxybenzenecarboximidamide; Plasmodium falciparum [Adane 2008]
- 4-[2-(2,4-diaminoquinazolin-6-yl)ethyl]phenol (50% inhibition at 0.000034 mM); Leishmania major [Khabnadideh 2005]
- 4-[2-(2,4-diaminoquinazolin-6-yl)ethyl]phenol (50% inhibition at 0.000054 mM); Trypanosoma brucei rhodesiense [Khabnadideh 2005]
- 4-[2-(2,4-diaminoquinazolin-6-yl)ethyl]phenol (50% inhibition at 0.000078 mM); Trypanosoma cruzi [Khabnadideh 2005]
- 4-[2-(2,4-diaminoquinazolin-6-yl)ethyl]phenol (50% inhibition at 0.00165 mM); Homo sapiens [Khabnadideh 2005]
- 4-[2-(2,4-diaminoquinazolin-6-yl)ethyl]phenol (50% inhibition at 0.0799 mM); Leishmania donovani [Khabnadideh 2005]
- 4-[3-(4,6-diamino-2,2-dimethyl-1,3,5-triazin-1(2H)-yl)benzamido]benzene-1-sulfonyl fluoride (contains a fluorosulfonylphenylaminocarbonyl substitution at R2 on 1-phenyl-6,6-dimethyl-1,3,5-triazine-2,4-diamine ring, and shows the unique behavior of tight-binding and average inhibition, uncompetitive versus NADPH, competitive versus 7,8-dihydrofolate); Escherichia coli [Srinivasan 2015a]
- 4-[3-[(2,4-diamino-5-methylpyrido[2,3-d]pyrimidin-6-yl)methyl]-4-methoxyphenoxy]butanoic acid (50% inhibition of growth in culture at 0.00060 mM); Bacillus cereus [Joska 2006]
- 4-[4,6-diamino-2-(4-chlorophenyl)-1,3,5-triazin-1(2H)-yl]benzene-1-sulfonamide; Escherichia coli [Srinivasan 2015a]
- 4-[4-[3-(4,6-diamino-2,2-dimethyl-1,3,5-triazin-1-yl)phenyl]butyl]benzenesulfonyl fluoride (uncompetitive versus NADPH, competitive versus 7,8-dihydrofolate); Escherichia coli [Srinivasan 2015a]
- 4-[6-[4-(4,6-diamino-2,2-dimethyl-1,3,5-triazin-1-yl)phenyl]hexyl]benzenesulfonyl fluoride (uncompetitive versus NADPH, competitive versus 7,8-dihydrofolate); Escherichia coli [Srinivasan 2015a]
- 4-[[3-chloro-5-(trifluoromethyl)pyridin-2-yl]oxy]benzaldehyde thiosemicarbazone; Plasmodium falciparum [Adane 2008]
- 4-benzyl-N-[3-benzyl-2-(methylsulfanyl)-4-oxo-3,4-dihydroquinazolin-6-yl]benzenesulfonamide (50% inhibition at 0.008 mM); Bos taurus [Al-Rashood 2006]
- 4-bromo-N-[2-(methylthio)-4-oxo-3-phenyl-3,4-dihydroquinazolin-6-yl]benzenesulfonamide (50% inhibition at 0.002 mM); Bos taurus [Al-Rashood 2006]
- 4-chloro-N-[4-(hydroxycarbamimidoyl)benzyl]benzamide; Plasmodium falciparum [Adane 2008]
- 4-methylbenzyl N-[amino(imino)methyl]imidothiocarbamate (50% inhibition at 0.0126 mM); Escherichia coli [Summerfield 2006]

References:
[Kraut 1987] Kraut, J.; Matthews, D.A. Dihydrofolate reductase (1987), Biol. Macromol. and Assem. (Junak, F. , McPherson, eds. ), 3, 1-71.
[Freisheim 1984] Freisheim, J.H.; Matthews, D.A. The comparative biochemistry of dihydrofolate reductase (1984), Folate Antagonists Ther. Agents (Sirotnak, F. M. , ed. ), 1, 69-131.
[Poe 1979] Poe, M.; Breeze, A.S.; Wu, J.K.; Short, C.R.; Hoogsteen, K. Dihydrofolate reductase from trimethoprim-resistant Escherichia coli MB 3746 and MB 3747. Purification, amino acid composition, and some kinetic properties (1979), J. Biol. Chem., 254, 1799-1805.
[Ratnam 1987] Ratnam, S.; Delcamp, T.J.; Hynes, J.B.; Freisheim, J.H. Purification and characterization of dihydrofolate reductase from soybean seedlings (1987), Arch. Biochem. Biophys., 255, 279-289.
[Jarabak 1971] Jarabak, J.; Bachur, N.R. A soluble dihydrofolate reductase from human placenta: purification and properties (1971), Arch. Biochem. Biophys., 142, 417-425.
[Zolli-Juran 2003] Zolli-Juran, M.; Cechetto, J.D.; Hartlen, R.; Daigle, D.M.; Brown, E.D. High throughput screening identifies novel inhibitors of Escherichia coli dihydrofolate reductase that are competitive with dihydrofolate (2003), Bioorg. Med. Chem. Lett., 13, 2493-2496.
[Joska 2006] Joska, T.M.; Anderson, A.C. Structure-activity relationships of Bacillus cereus and Bacillus anthracis dihydrofolate reductase: toward the identification of new potent drug leads (2006), Antimicrob. Agents Chemother., 50, 3435-3443.
[Khabnadideh 2005] Khabnadideh, S.; Pez, D.; Musso, A.; Brun, R.; Perez, L.M.; Gonzalez-Pacanowska, D.; Gilbert, I.H. Design, synthesis and evaluation of 2,4-diaminoquinazolines as inhibitors of trypanosomal and leishmanial dihydrofolate reductase (2005), Bioorg. Med. Chem., 13, 2637-2649.
[Al-Rashood 2006] Al-Rashood, S.T.; Aboldahab, I.A.; Nagi, M.N.; Abouzeid, L.A.; Abdel-Aziz, A.A.; Abdel-Hamide, S.G.; Youssef, K.M.; Al-Obaid, A.M.; El-Subbagh, H.I. Synthesis, dihydrofolate reductase inhibition, antitumor testing, and molecular modeling study of some new 4(3H)-quinazolinone analogs (2006), Bioorg. Med. Chem., 14, 8608-8621.
[Summerfield 2006] Summerfield, R.L.; Daigle, D.M.; Mayer, S.; Mallik, D.; Hughes, D.W.; Jackson, S.G.; Sulek, M.; Organ, M.G.; Brown, E.D.; Junop, M.S. A 2.13 A structure of E. coli dihydrofolate reductase bound to a novel competitive inhibitor reveals a new binding surface involving the M20 loop region (2006), J. Med. Chem., 49, 6977-6986.
[Cody 2008a] Cody, V.; Pace, J.; Rosowsky, A. Structural analysis of a holoenzyme complex of mouse dihydrofolate reductase with NADPH and a ternary complex with the potent and selective inhibitor 2,4-diamino-6-(2-hydroxydibenz[b,f]azepin-5-yl)methylpteridine (2008), Acta Crystallogr. Sect. D, 64, 977-984.
[El-Hamamsy 2007] El-Hamamsy, M.H.; Smith, A.W.; Thompson, A.S.; Threadgill, M.D. Structure-based design, synthesis and preliminary evaluation of selective inhibitors of dihydrofolate reductase from Mycobacterium tuberculosis (2007), Bioorg. Med. Chem., 15, 4552-4576.
[da Cunha 2008] da Cunha, E.F.; Ramalho, T.C.; Reynolds, R.C. Binding mode analysis of 2,4-diamino-5-methyl-5-deaza-6-substituted pteridines with Mycobacterium tuberculosis and human dihydrofolate reductases (2008), J. Biomol. Struct. Dyn., 25, 377-385.
[Pelphrey 2007] Pelphrey, P.M.; Popov, V.M.; Joska, T.M.; Beierlein, J.M.; Bolstad, E.S.; Fillingham, Y.A.; Wright, D.L.; Anderson, A.C. Highly efficient ligands for dihydrofolate reductase from Cryptosporidium hominis and Toxoplasma gondii inspired by structural analysis (2007), J. Med. Chem., 50, 940-950.
[Gangjee 2008a] Gangjee, A.; Jain, H.D.; Queener, S.F.; Kisliuk, R.L. The effect of 5-alkyl modification on the biological activity of pyrrolo[2,3-d]pyrimidine containing classical and nonclassical antifolates as inhibitors of dihydrofolate reductase and as antitumor and/or antiopportunistic infection agents (2008), J. Med. Chem., 51, 4589-4600.
[Gangjee 2008b] Gangjee, A.; Li, W.; Yang, J.; Kisliuk, R.L. Design, synthesis, and biological evaluation of classical and nonclassical 2-amino-4-oxo-5-substituted-6-methylpyrrolo[3,2-d]pyrimidines as dual thymidylate synthase and dihydrofolate reductase inhibitors (2008), J. Med. Chem., 51, 68-76.
[Schormann 2008] Schormann, N.; Senkovich, O.; Walker, K.; Wright, D.L.; Anderson, A.C.; Rosowsky, A.; Ananthan, S.; Shinkre, B.; Velu, S.; Chattopadhyay, D. Structure-based approach to pharmacophore identification, in silico screening, and three-dimensional quantitative structure-activity relationship studies for inhibitors of Trypanosoma cruzi dihydrofolate reductase function (2008), Proteins, 73, 889-901.
[Gangjee 2008c] Gangjee, A.; Qiu, Y.; Li, W.; Kisliuk, R.L. Potent dual thymidylate synthase and dihydrofolate reductase inhibitors: classical and nonclassical 2-amino-4-oxo-5-arylthio-substituted-6-methylthieno[2,3-d]pyrimidine antifolates (2008), J. Med. Chem., 51, 5789-5797.
[Beierlein 2009] Beierlein, J.M.; Deshmukh, L.; Frey, K.M.; Vinogradova, O.; Anderson, A.C. The solution structure of Bacillus anthracis dihydrofolate reductase yields insight into the analysis of structure-activity relationships for novel inhibitors (2009), Biochemistry, 48, 4100-4108.
[Liu 2009] Liu, J.; Bolstad, D.B.; Smith, A.E.; Priestley, N.D.; Wright, D.L.; Anderson, A.C. Probing the active site of Candida glabrata dihydrofolate reductase with high resolution crystal structures and the synthesis of new inhibitors (2009), Chem. Biol. Drug Des., 73, 62-74.
[Adane 2008] Adane, L.; Bharatam, P.V. Modelling and informatics in the analysis of P. falciparum DHFR enzyme inhibitors (2008), Curr. Med. Chem., 15, 1552-1569.
[Banjanac 2009] Banjanac, M.; Tatic, I.; Ivezic, Z.; Tomic, S.; Dumic, J. Pyrimido-pyrimidines: A novel class of dihydrofolate reductase inhibitors (2009), Food Technol. Biotechnol., 47, 236-245.
[Gangjee 2008d] Gangjee, A.; Adair, O.O.; Pagley, M.; Queener, S.F. N9-substituted 2,4-diaminoquinazolines: synthesis and biological evaluation of lipophilic inhibitors of Pneumocystis carinii and Toxoplasma gondii dihydrofolate reductase (2008), J. Med. Chem., 51, 6195-6200.
[Bolstad 2008] Bolstad, D.B.; Bolstad, E.S.; Frey, K.M.; Wright, D.L.; Anderson, A.C. Structure-based approach to the development of potent and selective inhibitors of dihydrofolate reductase from Cryptosporidium (2008), J. Med. Chem., 51, 6839-6852.
[Beierlein 2008] Beierlein, J.M.; Frey, K.M.; Bolstad, D.B.; Pelphrey, P.M.; Joska, T.M.; Smith, A.E.; Priestley, N.D.; Wright, D.L.; Anderson, A.C. Synthetic and crystallographic studies of a new inhibitor series targeting Bacillus anthracis dihydrofolate reductase (2008), J. Med. Chem., 51, 7532-7540.
[Gangjee 2009b] Gangjee, A.; Li, W.; Kisliuk, R.L.; Cody, V.; Pace, J.; Piraino, J.; Makin, J. Design, synthesis, and X-ray crystal structure of classical and nonclassical 2-amino-4-oxo-5-substituted-6-ethylthieno[2,3-d]pyrimidines as dual thymidylate synthase and dihydrofolate reductase inhibitors and as potential antitumor agents (2009), J. Med. Chem., 52, 4892-4902.
[Frey 2009] Frey, K.M.; Liu, J.; Lombardo, M.N.; Bolstad, D.B.; Wright, D.L.; Anderson, A.C. Crystal structures of wild-type and mutant methicillin-resistant Staphylococcus aureus dihydrofolate reductase reveal an alternate conformation of NADPH that may be linked to trimethoprim resistance (2009), J. Mol. Biol., 387, 1298-1308.
[Bennett 2009] Bennett, B.C.; Wan, Q.; Ahmad, M.F.; Langan, P.; Dealwis, C.G. X-ray structure of the ternary MTX-NADPH complex of the anthrax dihydrofolate reductase: a pharmacophore for dual-site inhibitor design (2009), J. Struct. Biol., 166, 162-171.
[Sanchez-del-Campo 2009] Sanchez-del-Campo, L.; Tarraga, A.; Montenegro, M.F.; Cabezas-Herrera, J.; Rodriguez-Lopez, J.N. Melanoma activation of 3-o-(3,4,5-trimethoxybenzoyl)-(-)-epicatechin to a potent irreversible inhibitor of dihydrofolate reductase (2009), Mol. Pharm., 6, 883-894.
[Bag 2010] Bag, S.; Tawari, N.R.; Degani, M.S.; Queener, S.F. Design, synthesis, biological evaluation and computational investigation of novel inhibitors of dihydrofolate reductase of opportunistic pathogens (2010), Bioorg. Med. Chem., 18, 3187-3197.
[Schormann 2010] Schormann, N.; Velu, S.E.; Murugesan, S.; Senkovich, O.; Walker, K.; Chenna, B.C.; Shinkre, B.; Desai, A.; Chattopadhyay, D. Synthesis and characterization of potent inhibitors of Trypanosoma cruzi dihydrofolate reductase (2010), Bioorg. Med. Chem., 18, 4056-4066.
[Marques 2010] Marques, S.M.; Enyedy, E.A.; Supuran, C.T.; Krupenko, N.I.; Krupenko, S.A.; Santos, M.A. Pteridine-sulfonamide conjugates as dual inhibitors of carbonic anhydrases and dihydrofolate reductase with potential antitumor activity (2010), Bioorg. Med. Chem., 18, 5081-5089.
[Gangjee 2010] Gangjee, A.; Jain, H.D.; Phan, J.; Guo, X.; Queener, S.F.; Kisliuk, R.L. 2,4-Diamino-5-methyl-6-substituted arylthio-furo[2,3-d]pyrimidines as novel classical and nonclassical antifolates as potential dual thymidylate synthase and dihydrofolate reductase inhibitors (2010), Bioorg. Med. Chem., 18, 953-961.
[Ojha 2011] Ojha, H.; Gahlot, P.; Tiwari, A.K.; Pathak, M.; Kakkar, R. Quantitative Structure Activity Relationship Study of 2,4,6-Trisubstituted-s-triazine Derivatives as Antimalarial Inhibitors of Plasmodium Falciparum Dihydrofolate Reductase (2011), Chem. Biol. Drug Des., 77, 57-62.
[Beierlein 2010] Beierlein, J.M.; Karri, N.G.; Anderson, A.C. Targeted mutations of Bacillus anthracis dihydrofolate reductase condense complex structure-activity relationships (2010), J. Med. Chem., 53, 7327-7336.
[Cody 2013] Cody, V.; Pace, J.; Queener, S.; Adair, O.; Gangjee, A. Kinetic and structural analysis for potent antifolate inhibition of Pneumocystis jirovecii, Pneumocystis carinii, and human dihydrofolate reductases and their active-site variants (2013), Antimicrob. Agents Chemother., 57, 2669-2677 .
[Kumar 2014] Kumar, V.P.; Cisneros, J.A.; Frey, K.M.; Castellanos-Gonzalez, A.; Wang, Y.; Gangjee, A.; White, A.C.; Jorgensen, W.L.; Anderson, K.S. Structural studies provide clues for analog design of specific inhibitors of Cryptosporidium hominis thymidylate synthase-dihydrofolate reductase (2014), Bioorg. Med. Chem. Lett., 24, 4158-4161 .
[Srinivasan 2015a] Srinivasan, B.; Tonddast-Navaei, S.; Skolnick, J. Ligand binding studies, preliminary structure-activity relationship and detailed mechanistic characterization of 1-phenyl-6,6-dimethyl-1,3,5-triazine-2,4-diamine derivatives as inhibitors of Escherichia coli dihydrofolate reductase (2015), Eur. J. Med. Chem., 103, 600-614 .
[Garro Martinez 2017] Garro Martinez, J.; Andrada, M.; Vega-Hissi, E.; Garibotto, F.; Nogueras, M.; Rodri­guez, R.; Cobo, J.; Enriz, R.; Estrada, M. Dihydrofolate reductase inhibitors a quantitative structure-activity relationship study using 2D-QSAR and 3D-QSAR methods (2017), Med. Chem. Res., 26, 247-261 .
[Perez-Abraham 2016] Perez-Abraham, R.; Sanchez, K.; Alfonso, M.; Gubler, U.; Siekierka, J.; Goodey, N. Expression, purification and enzymatic characterization of Brugia malayi dihydrofolate reductase (2016), Protein Expr. Purif., 128, 81-85 .
[Al-Wahaibi 2021] Al-Wahaibi, L.H.; Shaik, A.; Elmorsy, M.A.; Abdelbaky, M.S.M.; Garcia-Granda, S.; Thamotharan, S.; Thiruvenkatam, V.; El-Emam, A.A. Structural insights of three 2,4-disubstituted dihydropyrimidine-5-carbonitriles as potential dihydrofolate reductase inhibitors (2021), Molecules, 26, 3286 .
[Ittarat 2018] Ittarat, W.; Pornthanakasem, W.; Mungthin, M.; Suwandittakul, N.; Leelayoova, S.; Tarnchompoo, B.; Yuthavong, Y.; Kongkasuriyachai, D.; Leartsakulpanich, U. Characterization of Plasmodium knowlesi dihydrofolate reductase-thymidylate synthase and sensitivity to antifolates (2018), Parasitol. Int., 67, 787-792 .
[Tassone 2021] Tassone, G.; Landi, G.; Linciano, P.; Francesconi, V.; Tonelli, M.; Tagliazucchi, L.; Costi, M.P.; Mangani, S.; Pozzi, C. Evidence of pyrimethamine and cycloguanil analogues as dual inhibitors of Trypanosoma brucei pteridine reductase and dihydrofolate reductase (2021), Pharmaceuticals, 14, 636 .